Automatic matches of the figure's words to Homo sapiens gene names (unchecked): CADM1, TWIST1, MIF, CDH1
Automatic matches of the figure's words to Mus musculus gene names (unchecked): Cadm1, Twist1, ras, Mif, Cdh1

Caption: In malignant melanoma, extracellular stimulus signals are transmitted into cells through receptors on the membrane and can activate TWIST1 through RAS-RAF-MEK1/2-ERK1/2, PI3K-AKT-NFKB, and STAT3 pathways, respectively. TWIST1 can inhibit E-cadherin and promote the process of EMT. CADM1, generally highly expressed, can inhibit the activation of TWIST1 by inhibiting the RAS-ERK pathway and then inhibit the EMT process. CADM1 can increase PARP-1 (poly ADP ribose polymerase) and recruit AIF (mitochondrial apoptosis inducing factor) and MIF (microphage migration inhibitory factor) to the nucleus, breaking down DNA into large fragments, and promoting cell death or inducing the destruction of mitochondrial membrane potential, leading to cell-dependent cell death. That is to say, elevated CADM1 can inhibit invasion and migration by inhibiting the EMT process or inducing cell death under non-adhesive conditions.
Paper: Functional and Clinical Characteristics of Cell Adhesion Molecule CADM1 in Cancer. Hongxu Li, et al. Front Cell Dev Biol. 2021;9:714298. PMC8361327, F2
Pathway figure: Functional and Clinical Characteristics of Cell Adhesion Molecule CADM1 in Cancer
